UBB (ubiquitin B)
Homo sapiens, CollecTRI2

Regulator class: candidate transcription cofactor
Content: signed links from curated resources and from text mining of abstracts (ExTRI2); counts in brackets are statements of an increase or a decrease

Activated targets (1):
- CTNNB1 (catenin beta 1): ExTRI2; PMID 32751694

Repressed targets (7):
- PSMA5 (proteasome 20S subunit alpha 5): ExTRI2; PMID 30738879
- PSMD1 (proteasome 26S subunit, non-ATPase 1): ExTRI2; PMID 30738879
- CDKN1A (cyclin dependent kinase inhibitor 1A): ExTRI2; PMID 19581590
- MDM2 (MDM2 proto-oncogene): ExTRI2; PMID 19581590
- INA (internexin neuronal intermediate filament protein alpha): ExTRI2; PMID 28285139
- MYC (MYC proto-oncogene, bHLH transcription factor): ExTRI2; PMID 19581590
- REST (RE1 silencing transcription factor): ExTRI2; PMID 28285139

Targets with no sign in the literature, given a negative sign by the database's default rules (2):
- IL1B (interleukin 1 beta): ExTRI2; PMID 23844119
- TNF (tumor necrosis factor): ExTRI2; PMID 23844119
